EC 7.1.1.8: quinol-cytochrome-c reductase (BRENDA) (part 9 of 11)

Molecular weight (continued):
- 24000 Da (1 * 49000 + 1 * 45000 + 1 * 34000 + 1 * 29000 + 1 * 24000 + 1 * 13000 + 1 * 11000, core protein 1, core protein 2, cytochrome b, cytochrome c1, Rieske FeS protein, SDS-PAGE); Bos taurus [Hauska 1983]
- 240000-250000 Da (from concentration of prosthetic groups); Bos taurus [Wikström 1981]
- 241100 Da (total mass of protein moiety); Bos taurus [Schaegger 1995]
- 242000 Da (minimum molecular weight calculated from stoichiometry); Bos taurus [von Jagow 1978]
- 243300 Da (complete enzyme monomer, amino acid composition); Bos taurus [Schaegger 1995]
- 248000 Da (bc1 complex, SDS-PAGE); Bos taurus [Schaegger 1986]
- 25000 Da (1 * 40000 + 1 * 34000 + 1 * 25000); Cereibacter sphaeroides [Gabellini 1982]
- 25000 Da (1 * 40000 + 1 * 34000 + 1 * 25000 + 1 + 6000, cytochrome b, cytochrome c1, SDS-PAGE); Cereibacter sphaeroides [Hauska 1983]
- 25000 Da (1 * 47000 + 1 * 45000 + 1 * 30000 + 1 * 25000 + 1 * 16000 + 1 * 10000 + 1 * 6000, SDS-PAGE); Bos taurus, Neurospora crassa [Engel 1983]
- 25000 Da (1 * 52000 + 1 * 45000 + 1 * 30000 + 1 * 31000 + 1 * 25000 + 1 * 14000 + 1 * 12000 + 1 * 9000, core protein 1, core protein 2, cytochrome b, cytochrome c1, Riseke FeS protein, SDS-PAGE); Neurospora crassa [Hauska 1983]
- 25000 Da (1 * 52000 + 1 * 45000 + 1 * 31000 + 1 * 30000 + 1 * 25000 + 1 * 14000 + 1 * 12000 + 1 * 9000, SDS-PAGE); Neurospora crassa [Wikström 1981]
- 25000 Da (2 * 15000 + 1 * 43000 + 1 * 25000 + 1 * 11500 + 1 * 47000 + 1 * 43000 + 1 * 8000, multicomponent complex with 2 molecules of cytochrome b, one molecule each of cytochrome c1, iron-sulfur protein, antimycin-binding protein, core protein I, core protein II and one unknown peptide, SDS-PAGE); Bos taurus [Rieske 1976]
- 25000 Da (each monomeric subunit contains 2 cytochromes b, 2 * 30000, a cytochrome c1, 1 * 31000, an iron-sulfur subunit, 1 * 25000 and 6 subunits without known prosthetic groups, 1 * 9000, 1 * 11000, 1 * 14000, 1 * 45000 and 1 * 52000); Neurospora crassa [Weiss 1979]
- 25000 Da (iron-sulfur protein [Fe2-S2], SDS-PAGE); Saccharomyces cerevisiae, Neurospora crassa, Bos taurus [Van Loon 1983a, Schaegger 1986]
- 250000 Da (2 * 250000, SDS-PAGE); Rattus norvegicus [Sun 2003]
- 250000 Da (from subunit composition); Bos taurus [Wikström 1981]
- 250000 Da (sedimentation velocity); Bos taurus [Rieske 1976]
- 250000 Da (ultracentrifugation); Bos taurus [Marres 1977]
- 26000 Da (gel filtration); Cereibacter sphaeroides [Guergova-Kuras 1999]
- 26000 Da (iron-sulfur protein, SDS-PAGE); Bos taurus [Hatefi 1979, Nelson 1978]
- 262000-288000 Da (light-scattering measurement); Bos taurus [Rieske 1976]
- 268000 Da (cytochrome c1 content); Bos taurus [Rieske 1976]
- 27000 Da (cytochrome b, SDS-PAGE); Neurospora crassa [Weiss 1978]
- 270000 Da (2 * 270000); Bos taurus [Valpuesta 1986]
- 27285 Da (1 * 49209 + 1 * 46520 + 1 * 42588 + 1 * 27285 + 1 * 21608 + 1 * 13345 + 1 * 9588 + 1 * 9174 + 1 * 7955 + 1 * 7326 + 1 * 6519, core protein I, core protein II, cytochrome b, cytochrome c1, iron-sulfur protein, cytochrome b-associated protein, core associated protein, hinge protein, ISP targeting peptide, cytochrome c1-associated protein, ISP-associated protein, calculated from amino acid sequence of the mature protein); Bos taurus [Schaegger 1995]
- 27350 Da (1 * 48960 + 1 * 46808 + 1 * 42727 + 1 * 27350 + 1 * 21630 + 1 * 13380 + 1 * 9261 + 1 * 8053, calculated from the amino acid sequence of the mature protein); Homo sapiens [Schaegger 1995]
- 27900 Da (cytochrome c1, SDS-PAGE); Bos taurus [Schaegger 1986]
- 28000 Da (1 * 43000 + 1 * 40000 + 1 * 28000 + 1 * 29000 + 1 * 24000 + 1 * 12000 + 1 * 8000 + 1 * 5000, stoichiometry determination); Bos taurus [Marres 1977]
- 28000 Da (1 * 46000 + 1 * 43000 + 1 * 29000 + 1 * 28000 + 1 * 24000 + 1 * 12000 + 1 * 8000 + 1 * 6000, SDS-PAGE); Bos taurus [Wikström 1981]
- 285000 Da; Bos taurus [Wikström 1981]
- 285000 Da (from concentration of prosthetic groups); Neurospora crassa [Wikström 1981]
- 29000 Da (1 * 43000 + 1 * 40000 + 1 * 28000 + 1 * 29000 + 1 * 24000 + 1 * 12000 + 1 * 8000 + 1 * 5000, stoichiometry determination); Bos taurus [Marres 1977]
- 29000 Da (1 * 46000 + 1 * 43000 + 1 * 29000 + 1 * 28000 + 1 * 24000 + 1 * 12000 + 1 * 8000 + 1 * 6000, SDS-PAGE); Bos taurus [Wikström 1981]
- 29000 Da (1 * 49000 + 1 * 45000 + 1 * 34000 + 1 * 29000 + 1 * 24000 + 1 * 12700 + 1 * 11000 + 1 * 9000, SDS-PAGE); Bos taurus [Marres 1977]
- 29000 Da (1 * 49000 + 1 * 45000 + 1 * 34000 + 1 * 29000 + 1 * 24000 + 1 * 13000 + 1 * 11000, core protein 1, core protein 2, cytochrome b, cytochrome c1, Rieske FeS protein, SDS-PAGE); Bos taurus [Hauska 1983]
- 29000 Da (cytochrome c1, SDS-PAGE); Bos taurus [Nelson 1978]
- 290000 Da (from subunit composition); Neurospora crassa [Wikström 1981]
- 30000 Da (1 * 47000 + 1 * 45000 + 1 * 30000 + 1 * 25000 + 1 * 16000 + 1 * 10000 + 1 * 6000, SDS-PAGE); Bos taurus, Neurospora crassa [Engel 1983]
- 30000 Da (1 * 48000 + 1 * 30000 + 1 * 24000 + 1 * 12000, SDS-PAGE); Cereibacter sphaeroides [Yu 1982b]
- 30000 Da (1 * 52000 + 1 * 45000 + 1 * 30000 + 1 * 31000 + 1 * 25000 + 1 * 14000 + 1 * 12000 + 1 * 9000, core protein 1, core protein 2, cytochrome b, cytochrome c1, Riseke FeS protein, SDS-PAGE); Neurospora crassa [Hauska 1983]
- 30000 Da (1 * 52000 + 1 * 45000 + 1 * 31000 + 1 * 30000 + 1 * 25000 + 1 * 14000 + 1 * 12000 + 1 * 9000, SDS-PAGE); Neurospora crassa [Wikström 1981]
- 30000 Da (cytochrome c, SDS-PAGE); Cereibacter sphaeroides [Yu 1984]
- 30000 Da (each monomeric subunit contains 2 cytochromes b, 2 * 30000, a cytochrome c1, 1 * 31000, an iron-sulfur subunit, 1 * 25000 and 6 subunits without known prosthetic groups, 1 * 9000, 1 * 11000, 1 * 14000, 1 * 45000 and 1 * 52000); Neurospora crassa [Weiss 1979]
- 31000 Da; Saccharomyces cerevisiae, Neurospora crassa [Hatefi 1979]
- 31000 Da (1 * 35000 + 1 * 31000 + 1 * 22400, cytochrome b, cytochrome c1 and Rieske iron-sulfur protein, SDS-PAGE); Rhodospirillum rubrum [Kriauciunas 1989]
- 31000 Da (1 * 47000 + 1 * 39000 + 2 * 31000 + 1 * 23000 + 1 * 14000 + 1 * 13000 + 1 * 11000, core protein 1, core protein 2, cytochrome b, cytochrome c1, Riseke FeS protein, SDS-PAGE); Saccharomyces cerevisiae [Hauska 1983]
- 31000 Da (1 * 52000 + 1 * 45000 + 1 * 30000 + 1 * 31000 + 1 * 25000 + 1 * 14000 + 1 * 12000 + 1 * 9000, core protein 1, core protein 2, cytochrome b, cytochrome c1, Riseke FeS protein, SDS-PAGE); Neurospora crassa [Hauska 1983]
- 31000 Da (1 * 52000 + 1 * 45000 + 1 * 31000 + 1 * 30000 + 1 * 25000 + 1 * 14000 + 1 * 12000 + 1 * 9000, SDS-PAGE); Neurospora crassa [Wikström 1981]
- 31000 Da (cytochrome b monomer, SDS-PAGE); Bos taurus [Hatefi 1979]
- 31000 Da (cytochrome c and cytochrome b, SDS-PAGE); Saccharomyces cerevisiae, Neurospora crassa [Van Loon 1983a]
- 31000 Da (cytochrome c1, SDS-PAGE); Neurospora crassa [Weiss 1978]
- 31000 Da (each monomeric subunit contains 2 cytochromes b, 2 * 30000, a cytochrome c1, 1 * 31000, an iron-sulfur subunit, 1 * 25000 and 6 subunits without known prosthetic groups, 1 * 9000, 1 * 11000, 1 * 14000, 1 * 45000 and 1 * 52000); Neurospora crassa [Weiss 1979]
- 32000 Da (1 * 44000 + 1 * 40000 + 2 * 32000 + 1 * 17000 + 1 * 14000 + 1 * 11000, SDS-PAGE); Saccharomyces cerevisiae [Katan 1976]
- 32000 Da (1 * 44000 + 1 * 43000 + 1 * 32000 + 1 * 24000 + 1 * 22000 + 1 * 20000 + 1 * 18000, SDS-PAGE, 12% gel); Bos taurus [Palmer 1978]
- 32000 Da (cytochrome b, SDS-PAGE); Saccharomyces cerevisiae [Marres 1977]
- 32600 Da (1 * 40100 + 1 * 32600 + 1 * 19000 + 1 * 14000, SDS-PAGE); Cereibacter sphaeroides [Guergova-Kuras 1999]
- 33000 Da (1 * 44000 + 1 * 33000 + 1 * 24000, cytochrome b, cytochrome c1 and [2Fe-2S] cluster, SDS-PAGE); Rhodobacter capsulatus [Robertson 1993]
- 34000 Da (1 * 40000 + 1 * 34000 + 1 * 24000 + 1 * 14000, SDS-PAGE); Cereibacter sphaeroides [Andrews 1990]
- 34000 Da (1 * 40000 + 1 * 34000 + 1 * 25000); Cereibacter sphaeroides [Gabellini 1982]
- 34000 Da (1 * 40000 + 1 * 34000 + 1 * 25000 + 1 + 6000, cytochrome b, cytochrome c1, SDS-PAGE); Cereibacter sphaeroides [Hauska 1983]
- 34000 Da (1 * 49000 + 1 * 45000 + 1 * 34000 + 1 * 29000 + 1 * 24000 + 1 * 12700 + 1 * 11000 + 1 * 9000, SDS-PAGE); Bos taurus [Marres 1977]
- 34000 Da (1 * 49000 + 1 * 45000 + 1 * 34000 + 1 * 29000 + 1 * 24000 + 1 * 13000 + 1 * 11000, core protein 1, core protein 2, cytochrome b, cytochrome c1, Rieske FeS protein, SDS-PAGE); Bos taurus [Hauska 1983]
- 34100 Da (His-tagged cyt c1, SDS-PAGE); Cereibacter sphaeroides [Guergova-Kuras 1999]
- 35000 Da (1 * 35000 + 1 * 31000 + 1 * 22400, cytochrome b, cytochrome c1 and Rieske iron-sulfur protein, SDS-PAGE); Rhodospirillum rubrum [Kriauciunas 1989]
- 35000 Da (1 + 47000 + 1 * 35000 + 1 * 21000 + 1 * 15000 + 1 * 13000, SDS-PAGE); Saccharomyces cerevisiae [Palmer 1978]
- 39000 Da (1 * 47000 + 1 * 39000 + 2 * 31000 + 1 * 23000 + 1 * 14000 + 1 * 13000 + 1 * 11000, core protein 1, core protein 2, cytochrome b, cytochrome c1, Riseke FeS protein, SDS-PAGE); Saccharomyces cerevisiae [Hauska 1983]
- 39000 Da (cytochrome b); Paracoccus denitrificans [Yang 1986]
- 40000 Da (1 * 40000 + 1 * 34000 + 1 * 24000 + 1 * 14000, SDS-PAGE); Cereibacter sphaeroides [Andrews 1990]
- 40000 Da (1 * 40000 + 1 * 34000 + 1 * 25000); Cereibacter sphaeroides [Gabellini 1982]
- 40000 Da (1 * 40000 + 1 * 34000 + 1 * 25000 + 1 + 6000, cytochrome b, cytochrome c1, SDS-PAGE); Cereibacter sphaeroides [Hauska 1983]
- 40000 Da (1 * 43000 + 1 * 40000 + 1 * 28000 + 1 * 29000 + 1 * 24000 + 1 * 12000 + 1 * 8000 + 1 * 5000, stoichiometry determination); Bos taurus [Marres 1977]
- 40000 Da (1 * 44000 + 1 * 40000 + 2 * 31000 + 1 * 25000 + 1 * 17000 + 1 * 14000 + 1 * 11000, SDS-PAGE); Saccharomyces cerevisiae [Van Loon 1983a]
- 40000 Da (1 * 44000 + 1 * 40000 + 2 * 32000 + 1 * 17000 + 1 * 14000 + 1 * 11000, SDS-PAGE); Saccharomyces cerevisiae [Katan 1976]
- 40000 Da (core II protein); Saccharomyces cerevisiae [Van Loon 1983b]
- 40000 Da (subunit II, SDS-PAGE); Saccharomyces cerevisiae [Oudshoorn 1987]
- 400000 Da (ultracentrifugation sedimentation velocity); Bos taurus [von Jagow 1978]
- 40100 Da (1 * 40100 + 1 * 32600 + 1 * 19000 + 1 * 14000, SDS-PAGE); Cereibacter sphaeroides [Guergova-Kuras 1999]
- 40800 Da (His-tagged cyt b, SDS-PAGE); Cereibacter sphaeroides [Guergova-Kuras 1999]
- 42500 Da (cytochrome b, calculated from amino acid sequence); Bos taurus [Anderson 1982]
- 42588 Da (1 * 49209 + 1 * 46520 + 1 * 42588 + 1 * 27285 + 1 * 21608 + 1 * 13345 + 1 * 9588 + 1 * 9174 + 1 * 7955 + 1 * 7326 + 1 * 6519, core protein I, core protein II, cytochrome b, cytochrome c1, iron-sulfur protein, cytochrome b-associated protein, core associated protein, hinge protein, ISP targeting peptide, cytochrome c1-associated protein, ISP-associated protein, calculated from amino acid sequence of the mature protein); Bos taurus [Schaegger 1995]
- 42727 Da (1 * 48960 + 1 * 46808 + 1 * 42727 + 1 * 27350 + 1 * 21630 + 1 * 13380 + 1 * 9261 + 1 * 8053, calculated from the amino acid sequence of the mature protein); Homo sapiens [Schaegger 1995]
- 43000 Da (1 * 43000 + 1 * 40000 + 1 * 28000 + 1 * 29000 + 1 * 24000 + 1 * 12000 + 1 * 8000 + 1 * 5000, stoichiometry determination); Bos taurus [Marres 1977]
- 43000 Da (1 * 44000 + 1 * 43000 + 1 * 32000 + 1 * 24000 + 1 * 22000 + 1 * 20000 + 1 * 18000, SDS-PAGE, 12% gel); Bos taurus [Palmer 1978]
- 43000 Da (1 * 46000 + 1 * 43000 + 1 * 29000 + 1 * 28000 + 1 * 24000 + 1 * 12000 + 1 * 8000 + 1 * 6000, SDS-PAGE); Bos taurus [Wikström 1981]
- 43000 Da (2 * 15000 + 1 * 43000 + 1 * 25000 + 1 * 11500 + 1 * 47000 + 1 * 43000 + 1 * 8000, multicomponent complex with 2 molecules of cytochrome b, one molecule each of cytochrome c1, iron-sulfur protein, antimycin-binding protein, core protein I, core protein II and one unknown peptide, SDS-PAGE); Bos taurus [Rieske 1976]
- 43700 Da (cytochrome b, SDS-PAGE); Bos taurus [Schaegger 1986]
- 44000 Da; Saccharomyces cerevisiae [Schaegger 1986]
- 44000 Da (1 * 44000 + 1 * 33000 + 1 * 24000, cytochrome b, cytochrome c1 and [2Fe-2S] cluster, SDS-PAGE); Rhodobacter capsulatus [Robertson 1993]
- 44000 Da (1 * 44000 + 1 * 40000 + 2 * 32000 + 1 * 17000 + 1 * 14000 + 1 * 11000, SDS-PAGE); Saccharomyces cerevisiae [Katan 1976]
- 44000 Da (1 * 44000 + 1 * 43000 + 1 * 32000 + 1 * 24000 + 1 * 22000 + 1 * 20000 + 1 * 18000, SDS-PAGE, 12% gel); Bos taurus [Palmer 1978]
- 44000 Da (c1 subcomplex, SDS-PAGE); Bos taurus [Schaegger 1986]
- 44000 Da (core protein, SDS-PAGE); Saccharomyces cerevisiae [Van Loon 1983a, Tzagoloff 1986]
- 44000-48000 Da (core protein, SDS-PAGE); Saccharomyces cerevisiae [Tzagoloff 1986]
- 440000 Da (from hydrodynamic measurements); Bos taurus [Wikström 1981]
- 45000 Da (1 * 47000 + 1 * 45000 + 1 * 30000 + 1 * 25000 + 1 * 16000 + 1 * 10000 + 1 * 6000, SDS-PAGE); Bos taurus, Neurospora crassa [Engel 1983]
- 45000 Da (1 * 49000 + 1 * 45000 + 1 * 34000 + 1 * 29000 + 1 * 24000 + 1 * 12700 + 1 * 11000 + 1 * 9000, SDS-PAGE); Bos taurus [Marres 1977]
- 45000 Da (1 * 49000 + 1 * 45000 + 1 * 34000 + 1 * 29000 + 1 * 24000 + 1 * 13000 + 1 * 11000, core protein 1, core protein 2, cytochrome b, cytochrome c1, Rieske FeS protein, SDS-PAGE); Bos taurus [Hauska 1983]
- 45000 Da (1 * 50000 + 1 * 45000 + 2 * 31000 + 1 * 25000 + 1 * 14000 + 1 * 11500 + 1 * 11200, SDS-PAGE); Neurospora crassa [Van Loon 1983a]
- 45000 Da (1 * 52000 + 1 * 45000 + 1 * 30000 + 1 * 31000 + 1 * 25000 + 1 * 14000 + 1 * 12000 + 1 * 9000, core protein 1, core protein 2, cytochrome b, cytochrome c1, Riseke FeS protein, SDS-PAGE); Neurospora crassa [Hauska 1983]
- 45000 Da (1 * 52000 + 1 * 45000 + 1 * 31000 + 1 * 30000 + 1 * 25000 + 1 * 14000 + 1 * 12000 + 1 * 9000, SDS-PAGE); Neurospora crassa [Wikström 1981]
- 45000 Da (11 subunits, 3 of these proteins carry the 4 redox centres while the 8 surplus subunits do not contain redox centres, 2 core proteins 1 * 47000 + 1 * 45000, ubiquinone-binding protein, 1 * 13400 + 1 * 9500 + 1 * 9200 + 1 * 8000 + 1 * 6400, SDS-PAGE); Bos taurus [Borchart 1986]
- 45000 Da (each monomeric subunit contains 2 cytochromes b, 2 * 30000, a cytochrome c1, 1 * 31000, an iron-sulfur subunit, 1 * 25000 and 6 subunits without known prosthetic groups, 1 * 9000, 1 * 11000, 1 * 14000, 1 * 45000 and 1 * 52000); Neurospora crassa [Weiss 1979]
- 46000 Da (1 * 46000 + 1 * 43000 + 1 * 29000 + 1 * 28000 + 1 * 24000 + 1 * 12000 + 1 * 8000 + 1 * 6000, SDS-PAGE); Bos taurus [Wikström 1981]
- 46520 Da (1 * 49209 + 1 * 46520 + 1 * 42588 + 1 * 27285 + 1 * 21608 + 1 * 13345 + 1 * 9588 + 1 * 9174 + 1 * 7955 + 1 * 7326 + 1 * 6519, core protein I, core protein II, cytochrome b, cytochrome c1, iron-sulfur protein, cytochrome b-associated protein, core associated protein, hinge protein, ISP targeting peptide, cytochrome c1-associated protein, ISP-associated protein, calculated from amino acid sequence of the mature protein); Bos taurus [Schaegger 1995]
- 46808 Da (1 * 48960 + 1 * 46808 + 1 * 42727 + 1 * 27350 + 1 * 21630 + 1 * 13380 + 1 * 9261 + 1 * 8053, calculated from the amino acid sequence of the mature protein); Homo sapiens [Schaegger 1995]
- 47000 Da (1 * 47000 + 1 * 39000 + 2 * 31000 + 1 * 23000 + 1 * 14000 + 1 * 13000 + 1 * 11000, core protein 1, core protein 2, cytochrome b, cytochrome c1, Riseke FeS protein, SDS-PAGE); Saccharomyces cerevisiae [Hauska 1983]
- 47000 Da (1 * 47000 + 1 * 45000 + 1 * 30000 + 1 * 25000 + 1 * 16000 + 1 * 10000 + 1 * 6000, SDS-PAGE); Bos taurus, Neurospora crassa [Engel 1983]
- 47000 Da (11 subunits, 3 of these proteins carry the 4 redox centres while the 8 surplus subunits do not contain redox centres, 2 core proteins 1 * 47000 + 1 * 45000, ubiquinone-binding protein, 1 * 13400 + 1 * 9500 + 1 * 9200 + 1 * 8000 + 1 * 6400, SDS-PAGE); Bos taurus [Borchart 1986]
- 47000 Da (2 * 15000 + 1 * 43000 + 1 * 25000 + 1 * 11500 + 1 * 47000 + 1 * 43000 + 1 * 8000, multicomponent complex with 2 molecules of cytochrome b, one molecule each of cytochrome c1, iron-sulfur protein, antimycin-binding protein, core protein I, core protein II and one unknown peptide, SDS-PAGE); Bos taurus [Rieske 1976]
- 47000 Da (core II, SDS-PAGE); Bos taurus [Schaegger 1986]
- 47000 Da (core protein 2, SDS-PAGE); Bos taurus [Nelson 1978]
- 47000 Da (core protein I, SDS-PAGE); Bos taurus [Schaegger 1995]
- 48000 Da (1 * 48000 + 1 * 30000 + 1 * 24000 + 1 * 12000, SDS-PAGE); Cereibacter sphaeroides [Yu 1982b]
- 48000 Da (cytochrome b, SDS-PAGE); Cereibacter sphaeroides [Yu 1984]
- 480000 Da; Rattus norvegicus [Sun 2003]
- 48960 Da (1 * 48960 + 1 * 46808 + 1 * 42727 + 1 * 27350 + 1 * 21630 + 1 * 13380 + 1 * 9261 + 1 * 8053, calculated from the amino acid sequence of the mature protein); Homo sapiens [Schaegger 1995]
- 49000 Da (1 * 49000 + 1 * 45000 + 1 * 34000 + 1 * 29000 + 1 * 24000 + 1 * 12700 + 1 * 11000 + 1 * 9000, SDS-PAGE); Bos taurus [Marres 1977]
- 49000 Da (1 * 49000 + 1 * 45000 + 1 * 34000 + 1 * 29000 + 1 * 24000 + 1 * 13000 + 1 * 11000, core protein 1, core protein 2, cytochrome b, cytochrome c1, Rieske FeS protein, SDS-PAGE); Bos taurus [Hauska 1983]
- 49000 Da (core I, SDS-PAGE); Bos taurus [Schaegger 1986]
- 49200 Da (core protein I, amino acid sequence); Bos taurus [Schaegger 1995]
- 49209 Da (1 * 49209 + 1 * 46520 + 1 * 42588 + 1 * 27285 + 1 * 21608 + 1 * 13345 + 1 * 9588 + 1 * 9174 + 1 * 7955 + 1 * 7326 + 1 * 6519, core protein I, core protein II, cytochrome b, cytochrome c1, iron-sulfur protein, cytochrome b-associated protein, core associated protein, hinge protein, ISP targeting peptide, cytochrome c1-associated protein, ISP-associated protein, calculated from amino acid sequence of the mature protein); Bos taurus [Schaegger 1995]
- 50000 Da (1 * 50000 + 1 * 45000 + 2 * 31000 + 1 * 25000 + 1 * 14000 + 1 * 11500 + 1 * 11200, SDS-PAGE); Neurospora crassa [Van Loon 1983a]
- 50000 Da (core protein 1, SDS-PAGE); Bos taurus [Nelson 1978]
- 500000 Da (analytical ultracentrifugation); Bos taurus [Schaegger 1995]
- 50240 Da (core protein, calculated from amino acid composition); Saccharomyces cerevisiae [Tzagoloff 1986]
- 52000 Da (1 * 52000 + 1 * 45000 + 1 * 30000 + 1 * 31000 + 1 * 25000 + 1 * 14000 + 1 * 12000 + 1 * 9000, core protein 1, core protein 2, cytochrome b, cytochrome c1, Riseke FeS protein, SDS-PAGE); Neurospora crassa [Hauska 1983]
- 52000 Da (1 * 52000 + 1 * 45000 + 1 * 31000 + 1 * 30000 + 1 * 25000 + 1 * 14000 + 1 * 12000 + 1 * 9000, SDS-PAGE); Neurospora crassa [Wikström 1981]
- 52000 Da (each monomeric subunit contains 2 cytochromes b, 2 * 30000, a cytochrome c1, 1 * 31000, an iron-sulfur subunit, 1 * 25000 and 6 subunits without known prosthetic groups, 1 * 9000, 1 * 11000, 1 * 14000, 1 * 45000 and 1 * 52000); Neurospora crassa [Weiss 1979]
- 550000 Da; Neurospora crassa [Weiss 1979]
- 550000 Da (from hydrodynamic measurements); Neurospora crassa [Wikström 1981]
- 550000 Da (gel filtration); Neurospora crassa [Linke 1986]
- 6000 Da (1 * 46000 + 1 * 43000 + 1 * 29000 + 1 * 28000 + 1 * 24000 + 1 * 12000 + 1 * 8000 + 1 * 6000, SDS-PAGE); Bos taurus [Wikström 1981]
- 6000 Da (1 * 47000 + 1 * 45000 + 1 * 30000 + 1 * 25000 + 1 * 16000 + 1 * 10000 + 1 * 6000, SDS-PAGE); Bos taurus, Neurospora crassa [Engel 1983]
- 60000-68000 Da (cytochrome c1); Paracoccus denitrificans [Yang 1986]
- 62000 Da; Bos taurus [Yang 1986]
- 62000 Da (cytochrome c1); Paracoccus denitrificans [Yang 1986]
- 62000 Da (dimeric cytochrome b); Bos taurus [Hatefi 1979]
- 6400 Da; Bos taurus [Schaegger 1986]
- 6400 Da (11 subunits, 3 of these proteins carry the 4 redox centres while the 8 surplus subunits do not contain redox centres, 2 core proteins 1 * 47000 + 1 * 45000, ubiquinone-binding protein, 1 * 13400 + 1 * 9500 + 1 * 9200 + 1 * 8000 + 1 * 6400, SDS-PAGE); Bos taurus [Borchart 1986]
- 6400 Da (11 subunits, cytochrome b, cytochrome c1 and iron-sulfur protein carrying redox centers, 8 surplus subunits lacking redox centers, 2 core proteins and 1 * 6400 + 1 * 7200 + 1 * 9200 + 1 * 11000 and 1 * 13400); Bos taurus [Borchart 1985]
- 6400 Da (ISP-associated protein, SDS-PAGE); Bos taurus [Schaegger 1995]
- 640000 Da (gel filtration); Bos taurus [Valpuesta 1986]
- 6519 Da (1 * 49209 + 1 * 46520 + 1 * 42588 + 1 * 27285 + 1 * 21608 + 1 * 13345 + 1 * 9588 + 1 * 9174 + 1 * 7955 + 1 * 7326 + 1 * 6519, core protein I, core protein II, cytochrome b, cytochrome c1, iron-sulfur protein, cytochrome b-associated protein, core associated protein, hinge protein, ISP targeting peptide, cytochrome c1-associated protein, ISP-associated protein, calculated from amino acid sequence of the mature protein); Bos taurus [Schaegger 1995]
- 7200 Da; Bos taurus [Schaegger 1986]
- 7200 Da (11 subunits, cytochrome b, cytochrome c1 and iron-sulfur protein carrying redox centers, 8 surplus subunits lacking redox centers, 2 core proteins and 1 * 6400 + 1 * 7200 + 1 * 9200 + 1 * 11000 and 1 * 13400); Bos taurus [Borchart 1985]
- 7200 Da (cytochrome c1-associated protein, SDS-PAGE); Bos taurus [Schaegger 1995]
- 7326 Da (1 * 49209 + 1 * 46520 + 1 * 42588 + 1 * 27285 + 1 * 21608 + 1 * 13345 + 1 * 9588 + 1 * 9174 + 1 * 7955 + 1 * 7326 + 1 * 6519, core protein I, core protein II, cytochrome b, cytochrome c1, iron-sulfur protein, cytochrome b-associated protein, core associated protein, hinge protein, ISP targeting peptide, cytochrome c1-associated protein, ISP-associated protein, calculated from amino acid sequence of the mature protein); Bos taurus [Schaegger 1995]
- 7955 Da (1 * 49209 + 1 * 46520 + 1 * 42588 + 1 * 27285 + 1 * 21608 + 1 * 13345 + 1 * 9588 + 1 * 9174 + 1 * 7955 + 1 * 7326 + 1 * 6519, core protein I, core protein II, cytochrome b, cytochrome c1, iron-sulfur protein, cytochrome b-associated protein, core associated protein, hinge protein, ISP targeting peptide, cytochrome c1-associated protein, ISP-associated protein, calculated from amino acid sequence of the mature protein); Bos taurus [Schaegger 1995]
- 8000 Da; Bos taurus [Schaegger 1995]
- 8000 Da (1 * 22500 + 1 * 31000/38000 + 1 * 22000 + 1 * 16000 + 1 * 8000, cytochrome b, cytochrome f, Rieske FeS protein, SDS-PAGE); Trichormus variabilis [Hauska 1983]
- 8000 Da (1 * 43000 + 1 * 40000 + 1 * 28000 + 1 * 29000 + 1 * 24000 + 1 * 12000 + 1 * 8000 + 1 * 5000, stoichiometry determination); Bos taurus [Marres 1977]
- 8000 Da (1 * 46000 + 1 * 43000 + 1 * 29000 + 1 * 28000 + 1 * 24000 + 1 * 12000 + 1 * 8000 + 1 * 6000, SDS-PAGE); Bos taurus [Wikström 1981]
- 8000 Da (11 subunits, 3 of these proteins carry the 4 redox centres while the 8 surplus subunits do not contain redox centres, 2 core proteins 1 * 47000 + 1 * 45000, ubiquinone-binding protein, 1 * 13400 + 1 * 9500 + 1 * 9200 + 1 * 8000 + 1 * 6400, SDS-PAGE); Bos taurus [Borchart 1986]
- 8000 Da (2 * 15000 + 1 * 43000 + 1 * 25000 + 1 * 11500 + 1 * 47000 + 1 * 43000 + 1 * 8000, multicomponent complex with 2 molecules of cytochrome b, one molecule each of cytochrome c1, iron-sulfur protein, antimycin-binding protein, core protein I, core protein II and one unknown peptide, SDS-PAGE); Bos taurus [Rieske 1976]
- 8000 Da (DCCD-binding protein, SDS-PAGE); Bos taurus [Schaegger 1986]
- 8000 Da (subunit IX, SDS-PAGE); Homo sapiens [Schaegger 1995]
- 8053 Da (1 * 48960 + 1 * 46808 + 1 * 42727 + 1 * 27350 + 1 * 21630 + 1 * 13380 + 1 * 9261 + 1 * 8053, calculated from the amino acid sequence of the mature protein); Homo sapiens [Schaegger 1995]
- 88400 Da (calculation from subunit composition, assuming stoechiometry of 1:1:1); Rhodospirillum rubrum [Kriauciunas 1989]
- 9000 Da (1 * 49000 + 1 * 45000 + 1 * 34000 + 1 * 29000 + 1 * 24000 + 1 * 12700 + 1 * 11000 + 1 * 9000, SDS-PAGE); Bos taurus [Marres 1977]
- 9000 Da (1 * 52000 + 1 * 45000 + 1 * 30000 + 1 * 31000 + 1 * 25000 + 1 * 14000 + 1 * 12000 + 1 * 9000, core protein 1, core protein 2, cytochrome b, cytochrome c1, Riseke FeS protein, SDS-PAGE); Neurospora crassa [Hauska 1983]
- 9000 Da (1 * 52000 + 1 * 45000 + 1 * 31000 + 1 * 30000 + 1 * 25000 + 1 * 14000 + 1 * 12000 + 1 * 9000, SDS-PAGE); Neurospora crassa [Wikström 1981]
- 9000 Da (each monomeric subunit contains 2 cytochromes b, 2 * 30000, a cytochrome c1, 1 * 31000, an iron-sulfur subunit, 1 * 25000 and 6 subunits without known prosthetic groups, 1 * 9000, 1 * 11000, 1 * 14000, 1 * 45000 and 1 * 52000); Neurospora crassa [Weiss 1979]
- 9174 Da (1 * 49209 + 1 * 46520 + 1 * 42588 + 1 * 27285 + 1 * 21608 + 1 * 13345 + 1 * 9588 + 1 * 9174 + 1 * 7955 + 1 * 7326 + 1 * 6519, core protein I, core protein II, cytochrome b, cytochrome c1, iron-sulfur protein, cytochrome b-associated protein, core associated protein, hinge protein, ISP targeting peptide, cytochrome c1-associated protein, ISP-associated protein, calculated from amino acid sequence of the mature protein); Bos taurus [Schaegger 1995]
- 9175 Da; Bos taurus [Schaegger 1983]
- 9175 Da (heme-not containing protein, amino acid sequence); Bos taurus [Wakabayashi 1982]
- 9200 Da (11 subunits, 3 of these proteins carry the 4 redox centres while the 8 surplus subunits do not contain redox centres, 2 core proteins 1 * 47000 + 1 * 45000, ubiquinone-binding protein, 1 * 13400 + 1 * 9500 + 1 * 9200 + 1 * 8000 + 1 * 6400, SDS-PAGE); Bos taurus [Borchart 1986]
- 9200 Da (11 subunits, cytochrome b, cytochrome c1 and iron-sulfur protein carrying redox centers, 8 surplus subunits lacking redox centers, 2 core proteins and 1 * 6400 + 1 * 7200 + 1 * 9200 + 1 * 11000 and 1 * 13400); Bos taurus [Borchart 1985]
- 9200 Da (hinge protein, SDS-PAGE); Bos taurus [Schaegger 1986]
- 9261 Da (1 * 48960 + 1 * 46808 + 1 * 42727 + 1 * 27350 + 1 * 21630 + 1 * 13380 + 1 * 9261 + 1 * 8053, calculated from the amino acid sequence of the mature protein); Homo sapiens [Schaegger 1995]
- 9500 Da; Bos taurus, Homo sapiens [Borchart 1986, Schaegger 1986, Bouzidi 1996]
- 9500 Da (subunit ubiquinone-binding protein QPc, SDS-PAGE); Bos taurus [Usui 1990]
- 9507 Da (amino acid sequence); Bos taurus [Borchart 1986]
- 9588 Da (1 * 49209 + 1 * 46520 + 1 * 42588 + 1 * 27285 + 1 * 21608 + 1 * 13345 + 1 * 9588 + 1 * 9174 + 1 * 7955 + 1 * 7326 + 1 * 6519, core protein I, core protein II, cytochrome b, cytochrome c1, iron-sulfur protein, cytochrome b-associated protein, core associated protein, hinge protein, ISP targeting peptide, cytochrome c1-associated protein, ISP-associated protein, calculated from amino acid sequence of the mature protein); Bos taurus [Schaegger 1995]

References:
[Hauska 1983] Hauska, G.; Hurt, E.; Gabellini, N.; Lockau, W. Comparative aspects of quinol-cytochrome c/plastocyanin oxidoreductases (1983), Biochim. Biophys. Acta, 726, 97-133.
[Wikström 1981] Wikström, M.; Krab, K.; Saraste, M. Proton-translocating cytochrome complexes (1981), Annu. Rev. Biochem., 50, 623-655.
[Hatefi 1979] Hatefi, Y.; Galante, Y.M.; Stiggall, D.L.; Ragan, C.I. Proteins, polypeptides, prosthetic groups, and enzymic properties of complexes I, II, III, IV, and V of the mitochondrial oxidative phosphorylation system (1979), Methods Enzymol., 56, 577-602.
[Katan 1976] Katan, M.B.; Pool, L.; Groot, G.S.P. The cytochrome bc1 complex of yeast mitochondria. Isolation and partial characterization of the cytochrome bc1 complex and cytochrome b (1976), Eur. J. Biochem., 65, 95-105.
[Rieske 1976] Rieske, J.S. Composition, structure, and function of complex III of the respiratory chain (1976), Biochim. Biophys. Acta, 456, 195-247.
[Marres 1977] Marres, C.A.M.; Slater, E.C. Polypeptide composition of purified QH2: cytochrome c oxidoreductase from beef-heart mitochondria (1977), Biochim. Biophys. Acta, 462, 531-548.
[Nelson 1978] Nelson, B.D.; Gellerfors, P. Characterization and resolution of complex III from beef heart mitochondria (1978), Methods Enzymol., 53, 80-91.
[Palmer 1978] Palmer, G. Complex III from bakers yeast (1978), Methods Enzymol., 53, 113-121.
[Weiss 1978] Weiss, H.; Juchs, B.; Ziganke, B. Complex III from mitochondria on Neurospora crassa: purification, characterization, and resolution (1978), Methods Enzymol., 53, 98-112.
[von Jagow 1978] von Jagow, G.; Schaegger, H.; Engel, W.D.; Riccio, P.; Kolb, H.J.; Klingenberg, M. Complex III from beef heart: isolation by hydroxyapatite chromatography in Triton X-100 and characterization (1978), Methods Enzymol., 53, 92-98.
[Weiss 1979] Weiss, H.; Kolb, H.J. Isolation of mitochondrial succinate: ubiquinone reductase, cytochrome c reductase and cytochrome c oxidase from Neurospora crassa using nonionic detergent (1979), Eur. J. Biochem., 99, 139-149.
[Anderson 1982] Anderson, S.; de Brujin, M.H.L.; Coulson, A.R.; Eperon, I.C.; Sanger, F.; Young, I.G. Complete sequence of bovine mitochondrial DNA. Conserved features of the mammalian mitochondrial genome (1982), J. Mol. Biol., 156, 683-717.
[Gabellini 1982] Gabellini, N.; Bowyer, J.R.; Hurt, E.; Melandri, B.A.; Hauska, G. A cytochrome b/c1 complex with ubiquinol--cytochrome c2 oxidoreductase activity from Rhodopseudomonas sphaeroides GA (1982), Eur. J. Biochem., 126, 105-110.
[Wakabayashi 1982] Wakabayashi, S.; Takeda, H.; Matsubara, H.; Kim.C.H.; King, T.E. Identity of the heme-not-containing protein in bovine heart cytochrome c1 preparation with the protein mediating c1-c complex formation--a protein with high glutamic acid content (1982), J. Biochem., 91, 2077-2085.
[Yu 1982b] Yu, L.; Yu, C.A. Isolation and properties of the cytochrome B-C1 complex from Rhodopseudomonas sphaeroides (1982), Biochem. Biophys. Res. Commun., 108, 1285-1292.
[Engel 1983] Engel, W.D.; Schaegger, H.; von Jagow, G. Isolation of complex III from various mitochondria. Comparison of the structural and functional properties of the preparations from beef heart, calf liver and Neurospora crassa (1983), Hoppe-Seyler's Z. Physiol. Chem., 364, 1753-1763.
[Schaegger 1983] Schaegger, H.; von Jagow, G.; Borchart, U.; Machleidt, G. Amino-acid sequence of the smallest protein of the cytochrome c1 subcomplex from beef heart mitochondria (1983), Hoppe-Seyler's Z. Physiol. Chem., 364, 307-311.
[Van Loon 1983a] Van Loon, A.P.G.M.; Kreike, J.; de Ronde, A.; van der Horst, G.T.; Gasser, S.M.; Grivell, L.A. Biosynthesis of the ubiquinol-cytochrome c reductase complex in yeast. Characterization of precursor forms of the 44-kDa, 40-kDa and 17-kDa subunits and identification of individual messenger RNAs for these and other imported subunits of the complex (1983), Eur. J. Biochem., 135, 457-463.
[Van Loon 1983b] Van Loon, A.P.G.M.; Maarse, A.C.; Riezman, H.; Grivell, L.A. Isolation, characterization and regulation of expression of the nuclear genes for the core II and Rieske iron-sulphur proteins of the yeast ubiquinol-cytochrome c reductase (1983), Gene, 26, 261-272.
[Yu 1984] Yu, L.; Mei, Q.C.; Yu, C.A. Characterization of purified cytochrome b-c1 complex from Rhodopseudomonas sphaeroides R-26 (1984), J. Biol. Chem., 259, 5752-5760.
[Borchart 1985] Borchart, U.; Machleidt, W.; Schaegger, H.; Link, T.A.; von Jagow, G. Isolation and amino acid sequence of the 8 kDa DCCD-binding protein of beef heart ubiquinol:cytochrome c reductase (1985), FEBS Lett., 191, 125-130.
[Borchart 1986] Borchart, U.; Machleidt, W.; Schaegger, H.; Link, T.A.; von Jagow, G. Isolation and amino acid sequence of the 9.5 kDa protein of beef heart ubiquinol:cytochrome c reductase (1986), FEBS Lett., 200, 81-86.
[Linke 1986] Linke, P.; Weiss, H. Reconstitution of ubiquinol-cytochrome-c reductase from Neurospora mitochondria with regard to subunits I and II (1986), Methods Enzymol., 126, 201-210.
[Schaegger 1986] Schaegger, H.; Link, T.A.; Engel, W.D.; von Jagow, G. Isolation of the eleven protein subunits of the bc1 complex from beef heart (1986), Methods Enzymol., 126, 224-237.
[Tzagoloff 1986] Tzagoloff, A.; Wu, M.; Crivellone, M. Assembly of the mitochondrial membrane system. Characterization of COR1, the structural gene for the 44-kilodalton core protein of yeast coenzyme QH2-cytochrome c reductase (1986), J. Biol. Chem., 261, 17163-17169.
[Valpuesta 1986] Valpuesta, J.M.; Arrondo, J.L.R.; Barbero, M.C.; Pons, M.; Goni, F.M. Membrane-surfactant interactions. The role of surfactant in mitochondrial complex III-phospholipid-triton X-100 mixed micelles (1986), J. Biol. Chem., 261, 6578-6584.
[Yang 1986] Yang, X.; Trumpower, B.L. Purification of a three-subunit ubiquinol-cytochrome c oxidoreductase complex from Paracoccus denitrificans [published erratum appears in J Biol Chem 1986 Nov 25;261(33):15813] (1986), J. Biol. Chem., 261, 12282-12289.
[Oudshoorn 1987] Oudshoorn, P.; van Steeg, H.; Swinkels, B.W.; Shoppink, P.; Grivell, L.A. Subunit II of yeast QH2:cytochrome-c oxidoreductase. Nucleotide sequence of the gene and features of the protein (1987), Eur. J. Biochem., 163, 97-103.
[Kriauciunas 1989] Kriauciunas, A.; Yu, L.; Yu, C.A.; Wynn, R.M.; Knaff, D.B. The Rhodospirillum rubrum cytochrome bc1 complex: peptide composition, prosthetic group content and quinone binding (1989), Biochim. Biophys. Acta, 976, 70-76.
[Andrews 1990] Andrews, K.M.; Crofts, A.R.; Gennis, R.B. Large-scale purification and characterization of a highly active four-subunit cytochrome bc1 complex from Rhodobacter sphaeroides (1990), Biochemistry, 29, 2645-2651.
[Usui 1990] Usui, S.; Yu, L.; Yu, C.A. The small molecular mass ubiquinone-binding protein (QPc-9.5 kDa) in mitochondrial ubiquinol-cytochrome c reductase: isolation, ubiquinone-binding domain, and immunoinhibition (1990), Biochemistry, 29, 4618-4626.
[Robertson 1993] Robertson, D.E.; Ding, H.; Chelminski, P.R.; Slaughter, C.; Hsu, J.; Moomaw, C.; Tokito, M.; Dutton, P.L.; Daldal, F. Hydroubiquinone-cytochrome c2 oxidoreductase from Rhodobacter capsulatus: Definition of a minimal, functional isolated preparation (1993), Biochemistry, 32, 1310-1317.
[Schaegger 1995] Schaegger, H.; Brandt, U.; Gencic, S.; von Jagow, G. Ubiquinol-cytochrome-c reductase from human and bovine mitochondria (1995), Methods Enzymol., 260, 82-96.
[Bouzidi 1996] Bouzidi, M.F.; Carrier, H.; Godinot, C. Antimycin resistance and ubiquinol cytochrome c reductase instability associated with a human cytochrome b mutation (1996), Biochim. Biophys. Acta, 1317, 199-209.
[Guergova-Kuras 1999] Guergova-Kuras, M.; Salcedo-Hernandez, R.; Bechmann, G.; Kuras, R.; Gennis, R.B.; Crofts, A.R. Expression and one-step purification of a fully active polyhistidine-tagged cytochrome bc1 complex from Rhodobacter sphaeroides (1999), Protein Expr. Purif., 15, 370-380.
[Sun 2003] Sun, G.; Kinter, M.T.; Anderson, V.E. Mass spectrometric characterization of mitochondrial electron transport complexes: subunits of the rat heart ubiquinol-cytochrome c reductase (2003), J. Mass Spectrom., 38, 531-539.